Betalamic acid (cpd05445) in ModelSEED biochemistry

formula C9H8NO5, charge -1, mass 209.0; SMILES O=C/C=C1/C=C(C(=O)[O-])[NH2+][C@H](C(=O)[O-])C1; InChIKey YQDKULBMDMPFLH-FSRBREEPSA-M

Synonyms: (2S,4E)-4-(2-oxoethylidene)-1,2,3,4-tetrahydropyridine-2,6-dicarboxylate; betalamate

KEGG C08538; MetaCyc CPD-8651

Formed in:
- 4-(L-Alanin-3-yl)-2-hydroxy-cis,cis-muconate 6-semialdehyde => H2O + Betalamic acid (rxn15815)
Consumed in:
- H+ + Betalamic acid + cyclo-Dopa-glucuronylglucoside <=> H2O + Amaranthin (rxn15801)
- H+ + Betalamic acid + cyclo-Dopa 5-O-glucoside <=> H2O + Betanin (rxn15804)
- H+ + Leucodopachrome + Betalamic acid <=> H2O + Betanidin (rxn15805)
- L-Tyrosine + Betalamic acid <=> H2O + Portulacaxanthin II (rxn15808)
- L-Dopa + Betalamic acid <=> H2O + Dopaxanthin (rxn15809)
- 3-Methoxytyramine + Betalamic acid <=> H2O + 3-Methoxytyramine-betaxanthin (rxn15811)
- H+ + Betalamic acid + 5,6-Indolinediol <=> H2O + 2-Descarboxy-betanidin (rxn15813)
- Dopamine + Betalamic acid <=> H2O + Miraxanthin-V (rxn15814)
- H+ + Betalamic acid + 5,6-Indolinediol + Acceptor <=> H2O + 2-Descarboxy-betanidin + Donor-H2 (rxn41209)